MNXR184027: reaction in the MetaNetX namespace

Reaction: 3-indoleglyoxylic acid (MNXM11880) + a reduced two electron carrier (MNXM36) = (2R)-2-hydroxy-2-(indol-3-yl)acetate (MNXM1364439) + Acceptor (MNXM8975)
Not balanced or not checked.
Compounds:
- 3-indoleglyoxylic acid (MNXM11880; chebi:233874), C10H7NO3, charge 0, SMILES O=C(O)C(=O)C1=CNC2=C1C=CC=C2
- a reduced two electron carrier (MNXM36; metacycM:Donor-H2), H4*, charge 0, SMILES [H][*]([H])([H])[H]
- (2R)-2-hydroxy-2-(indol-3-yl)acetate (MNXM1364439; metacycM:INDOLE-3-GLYCOLATE), C10H8NO3, charge -1, SMILES O=C([O-])[C@H](O)C1=CNC2=C1C=CC=C2
- Acceptor (MNXM8975; keggC:C00028)

The same reaction in each source database:
- ModelSEED rxn41397: Acceptor + indole-3-glycolate = Donor-H2 + indole-3-glyoxylate
